# (-)-alpha-Isocomene
KEGG compound C20477
Also called: (1R,3aS,5aS,8aR)-1,3a,4,5a-Tetramethyl-1,2,3,3a,5a,6,7,8-octahydrocyclopenta[c]pentalene

Properties
Formula: C15H24
Exact mass: 204.1878
Mol weight: 204.35

Reactions
trans,trans-Farnesyl diphosphate <=> (-)-alpha-Isocomene + Diphosphate (R10272, EC 4.2.3.136)

Classification
Lipids > PR  Prenol lipids > PR01 Isoprenoids > PR0103 C15 isoprenoids (sesquiterpenes) > PR010376 Isocomane sesquiterpenoids

Cross-references
PubChem: 163312214
